A lipid-related gene of Macaca mulatta (LIPID MAPS Proteome Database).

KEGG pathways: Glycerophospholipid metabolism; Metabolic pathways
GO function: phosphotransferase activity, for other substituted phosphate groups (IEA)
GO process: phospholipid biosynthetic process (IEA)
GO component: endoplasmic reticulum (IEA)
Domains: Phospholipase D, phosphatidylserine synthase type; Phospholipase D-like domain; Phospholipase D/Transphosphatidylase

The entry described above is PGS1, phosphatidylglycerophosphate synthase 1 (Macaca mulatta).